cmn (ZFIN:ZDB-GENE-000208-9)
Organism: Danio rerio
Type: Gene Ontology causal activity model

Annotated activities:
- cmn acts causally upstream of or within embryonic skeletal system development [PMID 28835471]
Other statements:
- cmn (located in extracellular matrix) [PMID 12112472]